Pathway figure: TANs promoting the growth, proliferation and metastasis of breast cancer
Paper: Tumor-associated neutrophils in breast cancer: an angel or a devil?. Siyuan Wen, et al. Front Immunol. 2025;16(NA). PMC12187804, F2
Candidate Homo sapiens genes, from OCR of the figure and alias matching: TLR4, ALOX5, LCN2, MMP9, VEGFA, LIN28B, CTSC

Caption: Mechanisms of TANs promoting the growth, proliferation and metastasis of breast cancer. TANs promotes the growth and proliferation of breast cancer: The release of ROS and RNS by TANs can induce DNA damage in infiltrating cells within the TME, leading to a significant increase in genomic instability and thereby elevating the risk of breast cancer development. When the body is in a chronic inflammatory state, it activates NOX2 in neutrophils, further amplifying the production of ROS/RNS, thus forming a cancer-promoting vicious cycle. HS and CSG induce PKR involvement via the TLR4 signaling pathway, promoting the secretion of APRIL by TANs, which stimulates the proliferation and growth of human breast cancer cells. Additionally, TANs can enhance breast cancer cell proliferation through the secretion of TFR-related factors. TANs promotes angiogenesis in breast cancer: TANs degrade the extracellular matrix by secreting MMP-9, thereby releasing and activating VEGF. Concurrently, TANs produce the pro-angiogenic factor PK2 (Prokineticin-2/Bv8), promoting angiogenesis. The hypoxic tumor microenvironment activates HIF-1α, upregulating VEGF expression. Breast cancer cells further amplify the VEGF signaling pathway through the LCN-2-mediated ERK/HIF-1α pathway. TANs promotes metastasis of breast cancer: High expression of LIN28B in breast cancer patients’ tumors recruits TANs to the lungs, establishing an immunosuppressive PMN that promotes breast cancer metastasis to the lungs. TANs secrete TIMP-1 to promote EMT in cancer cells, while EMT cells reciprocally enhance TAN activity through the Thy-1 signaling pathway, forming a pro-metastatic vicious cycle. Additionally, ALOX5 metabolites, LTs, selectively expand cancer cell populations with high tumorigenic potential, thereby improving the success rate of distant colonization. Anti-immune effect of TANs: TANs directly suppress the activity of CD8+ T cells and induce their functional exhaustion through the secretion of PD-L1. Additionally, TANs form a multicellular regulatory network with γδ T cells and macrophages, which drives the expansion of TANs via the IL-1β-IL-17 cascade and enhances their inhibitory effects on CD8+ T cells. Pro-tumor effects of NETs in breast cancer: NETs are highly enriched in breast cancer lung metastases, accelerating the awakening of dormant tumor cells and metastatic dissemination by promoting the formation of PMNs. Breast cancer cells secrete CTSC, which induces ROS and NET production in neutrophils through the CTSC-PR3-IL-1β axis, leading to THBS1 degradation, reduced endothelial cell adhesion, and ultimately promoting lung metastasis. ROS, Reactive Oxygen Species; RNS, reactive nitrogen species; NOX2, NADPH oxidase complex2; PD-L1, Programmed cell death 1 ligand 1; IL-17, Interleukin-17; IL-1β, Interleukin-1β; APRIL, A proliferation-inducing ligand; HS, Heparan Sulfate; CSG, Chondroitin Sulfate Glycosaminoglycan; TLR4, Toll-like receptor 4; PKR, RNA-activated protein kinase; ALOX5, Arachidonate 5-lipoxygenase; LT, Leukotriene; TIMP-1, tissue inhibitor of metal protease 1;TRF, Transferrin; VEGFA, vascular endothelial growth factor A; MMP9, matrix metalloproteinase 9; PK2, prokineticin 2; LCN-2, Lipocalin-2; PMN, pre-metastatic niche;EMT, Epithelial–mesenchymal transition; CTSC, tumorsecreted protease cathepsin C; PR3, Protease 3;NETs, Neutrophil extracellular traps
